# ComR regulon

Organism: Escherichia coli K-12 MG1655
Source: RegulonDB 14.5
Regulator type: transcription factor
Targets: 1 genes (0 activated, 1 repressed, 0 both)
Site symmetry: inverted-repeat

ComR is a member of the TetR family of transcriptional repressors and has been implicated in the the response of E. coli K-12 to copper. In in vitro experiments, ComR binds to a 60 bp promotor region upstream of the comC gene but is released in the presence of copper, silver or gold. Expression of comC is dramatically increased (approx 270 fold) in a comR negative strain upon exposure to 3mM copper. comR knockout mutants have lower cytoplasmic copper levels compared to the wild type when exposed to copper . Expression of comR is not affected by copper . Review: [].

Regulated transcription units and genes:
- bhsA (promoter bhsAp, sigma24): bhsA, DUF1471 domain-containing multiple stress resistance outer membrane protein BhsA
    repressor; strong evidence (binding of purified proteins; gene expression analysis). PMID 22089859

Encoded by: comR
Also called: ComR; YcfQ
Active forms: ComR
Inactive forms: ComR-Cu+
Effectors that inactivate it: Cu+
